p63 signaling in cancer cells
p63 is a suppressor of tumorigenesis and metastasis interacting with mutant p53. G Melino. Cell Death Differ. 2011 Sep;18(9):1487-1499. PMC3178431, F6

p63 signaling in cancer cells. Opposing effects of ΔNp63 and β-catenin in cancer cells. In normal cells (a), p53 facilitates the degradation of ΔNp63 and seems to activate GSK3β, causing degradation of β-catenin. In squamous cell lung cancer (b), mutant p53 fails to downregulate ΔNp63, which binds B56α, inhibiting GSKβ and altering the β-catenin APC-binding complex, with accumulation of non-phosphorylated β-catenin. (c) STAT3/p63 regulate Notch signaling downstream of TORC1 to affect the molecular switch of differentiation versus proliferation. NF-kB counteracts this pathway

Candidate Homo sapiens genes, from OCR of the figure and alias matching: GSK3B, TSC2, APC, PTEN, RHEB, CTNNB1, STAT3
